How TAZ/YAP direct TGFBeta-induced tumorigenic events
The Transcriptional Regulators TAZ and YAP Direct Transforming Growth Factor β-induced Tumorigenic Phenotypes in Breast Cancer Cells. Samantha E. Hiemer, et al. J Biol Chem. 2014 May 9;289(19):13461-13474. PMC4036353, F8

Model for how TAZ/YAP direct TGFβ-induced tumorigenic events. We propose that increased nuclear TAZ/YAP, resulting from defects in upstream Hippo pathway signals, overcome TGFβ-mediated tumor suppressive functions (e.g. cytostasis) and concomitantly drive tumorigenic transcriptional events by promoting the activity of TEAD·SMAD complexes.

Automatic matches of the figure's words to Homo sapiens gene names (unchecked): SMAD2, SMAD3, SMAD4, UCA1, NEGR1
